Organism: Pan paniscus (Pygmy chimpanzee) (Bonobo)

Member: Cytochrome P450 2D6, gene CYP2D6, UniProt Q2XNC9, EC 1.14.14.-
  (5Z,8Z,11Z,14Z)-eicosatetraenoate + reduced [NADPH--hemoprotein reductase] + O2 => (8R,9S)-epoxy-(5Z,11Z,14Z)-eicosatrienoate + oxidized [NADPH--hemoprotein reductase] + H2O + H(+) [RHEA:49884]
  (5Z,8Z,11Z,14Z)-eicosatetraenoate + reduced [NADPH--hemoprotein reductase] + O2 => (11R,12S)-epoxy-(5Z,8Z,14Z)-eicosatrienoate + oxidized [NADPH--hemoprotein reductase] + H2O + H(+) [RHEA:49880]
  (5Z,8Z,11Z,14Z)-eicosatetraenoate + reduced [NADPH--hemoprotein reductase] + O2 => (14S,15R)-epoxy-(5Z,8Z,11Z)-eicosatrienoate + oxidized [NADPH--hemoprotein reductase] + H2O + H(+) [RHEA:49856]
  N-(5Z,8Z,11Z,14Z-eicosatetraenoyl)-ethanolamine + reduced [NADPH--hemoprotein reductase] + O2 => N-(8,9-epoxy-5Z,11Z,14Z-eicosatrienoyl)-ethanolamine + oxidized [NADPH--hemoprotein reductase] + H2O + H(+) [RHEA:53140]
  N-(5Z,8Z,11Z,14Z-eicosatetraenoyl)-ethanolamine + reduced [NADPH--hemoprotein reductase] + O2 => N-(11,12-epoxy-5Z,8Z,14Z-eicosatrienoyl)-ethanolamine + oxidized [NADPH--hemoprotein reductase] + H2O + H(+) [RHEA:53144]
  N-(5Z,8Z,11Z,14Z-eicosatetraenoyl)-ethanolamine + reduced [NADPH--hemoprotein reductase] + O2 => N-(14,15-epoxy-5Z,8Z,11Z-eicosatrienoyl)-ethanolamine + oxidized [NADPH--hemoprotein reductase] + H2O + H(+) [RHEA:53148]
  N-(5Z,8Z,11Z,14Z-eicosatetraenoyl)-ethanolamine + reduced [NADPH--hemoprotein reductase] + O2 => N-(20-hydroxy-5Z,8Z,11Z,14Z-eicosatetraenoyl)-ethanolamine + oxidized [NADPH--hemoprotein reductase] + H2O + H(+) [RHEA:53152]
  (5Z,8Z,11Z,14Z,17Z)-eicosapentaenoate + reduced [NADPH--hemoprotein reductase] + O2 => (17S,18R)-epoxy-(5Z,8Z,11Z,14Z)-eicosatetraenoate + oxidized [NADPH--hemoprotein reductase] + H2O + H(+) [RHEA:39783]
  (4Z,7Z,10Z,13Z,16Z,19Z)-docosahexaenoate + reduced [NADPH--hemoprotein reductase] + O2 => (19R,20S)-epoxy-(4Z,7Z,10Z,13Z,16Z)-docosapentaenoate + oxidized [NADPH--hemoprotein reductase] + H2O + H(+) [RHEA:52120]
  (4Z,7Z,10Z,13Z,16Z,19Z)-docosahexaenoate + reduced [NADPH--hemoprotein reductase] + O2 => (19S,20R)-epoxy-(4Z,7Z,10Z,13Z,16Z)-docosapentaenoate + oxidized [NADPH--hemoprotein reductase] + H2O + H(+) [RHEA:52124]
  cholesterol + reduced [NADPH--hemoprotein reductase] + O2 => 25-hydroxycholesterol + oxidized [NADPH--hemoprotein reductase] + H2O + H(+) [RHEA:50256]
  all-trans-retinol + reduced [NADPH--hemoprotein reductase] + O2 => all-trans-retinal + oxidized [NADPH--hemoprotein reductase] + 2 H2O + H(+) [RHEA:42092]
  Cofactors: heme
  Location: Endoplasmic reticulum membrane; Peripheral membrane protein. Microsome membrane; Peripheral membrane protein
  Evidence for the pathway: by similarity

Pathway: cholesterol metabolism (steroid metabolism) in Pan paniscus (Pygmy chimpanzee) (Bonobo).
